Agonism, Androgen receptor leads to Altered, Transcription of genes by the androgen receptor
Key event relationship 3392, AOP-Wiki
Upstream event: Agonism, Androgen receptor
Downstream event: Altered, Transcription of genes by the androgen receptor

Part of:
- Androgen receptor activation leading to prostate cancer (AOP 495)
- Androgen receptor agonism leading to reproduction dysfunction （in zebrafish） (AOP 496)